Pathway figure: Regulators of the complement pathway
Paper: Essential Role of Complement in Pregnancy: From Implantation to Parturition and Beyond. Guillermina Girardi, et al. Front Immunol. 2020;11:1681. PMC7411130, F3
Automatic matches of the figure's words to Homo sapiens gene names (unchecked): C2, C3, CR1, VTN, CD59, C7, C6, C4B
Automatic matches of the figure's words to Mus musculus gene names (unchecked): ci, fd, C2, C3, C4bp, Vtn, C7, C6, C4b

Caption: Regulators of the complement pathway. Both surface and soluble complement regulatory molecules identified in the red boxes inhibit critical junctures of the cascade and degrade C3 convertases (C4b2a or C3bBb) or C5 convertases (C4b2a3b or C3bBbC3b) and the anaphylatoxins C3a and C5a. C1 inhibitor prevents excessive activation of both Classical and Lectin pathways. The Classical and Lectin pathway C3 convertase, C4b2a, is regulated by complement receptor 1 (CR1), C4 binding protein (C4BP), decay accelerating factor (DAF), membrane cofactor protein (MCP), and factor I. The Alternative pathway C3-convertase, C3bBb, is regulated by CR1, factor I, factor H, DAF, and MCP. The anaphylatoxins, C3a and C5a, are degraded by carboxypeptidase N. Finally, Vitronectin and Clusterin inhibit the C5b-8 complex while CD59 (protectin) inhibits C9 insertion into membrane attack complex (MAC).
